ACTN4-HDAC7 complex
Homo sapiens, CORUM

Histone deacetylase 7 (HDAC7) is a member of class IIa HDACs that regulate myocyte enhancer factor-2 (MEF2)-mediated transcription and participate in multiple cellular processes such as T cell apoptosis. Alpha-actinin 1 and 4 were found to be class IIa HDAC-interacting proteins. Alpha-actinin 4 potentiates myocyte enhancer factor-2 transcription activity by antagonizing histone deacetylase 7. A point mutation in HDAC7 that disrupts its association with MEF2A also disrupts its association with alpha-actinin 4 (PMID: 16980305). A splice variant of alpha-actinin 4 is predominantly localized in the nucleus, a pattern distinct from the full-length alpha-actinin 4, which is primarily distributed in the cytoplasm and plasma membrane (PMID: 16980305).

Functions: histone deacetylase binding; histone deacetylase inhibitor activity; alpha-actinin binding
Disease: Mutations of alpha-actinin 4 are linked to familial focal segmental glomerulosclerosis and deletion of alpha-actinin 4 in mice causes severe glomerular disease. Overexpression and mutations of ACTN4 are linked to human cancers and kidney diseases, respectively (PMID: 16980305).
Cell line: HeLa cells, Hek293 cells
Purification: coimmunoprecipitation; gst pull down; western blot
Reference: PMID 16980305

Subunits (2):
- HDAC7 (histone deacetylase 7): Histone deacetylase 7
- ACTN4 (actinin alpha 4): Alpha-actinin-4
